Organism: Mus musculus
Source: PhosphoSitePlus regulatory sites

Modified sites with a known effect (2):
- S320 phosphorylation: QSSDSLNsPTLLAL_ | function: protein stabilization | process: cell differentiation, inhibited | PMID 23807221
- T322 phosphorylation: SDSLNSPtLLAL___ | function: protein stabilization | process: cell differentiation, inhibited | PMID 23807221

Protein: Fosl2 (fos-like antigen 2)
Protein type: DNA-binding; Transcription factor
UniProt: P47930
